One subsystem of Haiman2020 - Full Kinase Regulatory Model of Erythrocyte Glycolysis (BioModels MODEL2012150001), a genome-scale metabolic model of an unnamed organism: 5 reactions.

1. pfk_R0_AF catalyzation
   PFK-atp-f6p complex <=> ADP + D-Fructose 1,6-bisphosphate + H+ + PFK (pfk_R0_c)  (cytosol)

2. pfk_R1_AF catalyzation
   PFK-atp-f6p-amp complex (pfk_R1_AF_c) <=> ADP + D-Fructose 1,6-bisphosphate + H+ + PFK-amp complex (pfk_R1_c)  (cytosol)

3. pfk_R2_AF catalyzation
   PFK-atp-f6p-amp complex (pfk_R2_AF_c) <=> ADP + D-Fructose 1,6-bisphosphate + H+ + PFK-amp complex (pfk_R2_c)  (cytosol)

4. pfk_R3_AF catalyzation
   PFK-atp-f6p-amp complex (pfk_R3_AF_c) <=> ADP + D-Fructose 1,6-bisphosphate + H+ + PFK-amp complex (pfk_R3_c)  (cytosol)

5. pfk_R4_AF catalyzation
   PFK-atp-f6p-amp complex (pfk_R4_AF_c) <=> ADP + D-Fructose 1,6-bisphosphate + H+ + PFK-amp complex (pfk_R4_c)  (cytosol)

Subsystem: PFK catalyzation